NMNAT1: innate immunity interactions
Curated in InnateDB. Organism: Homo sapiens.

ZC3H3 interacts with NMNAT1 (physical association). anti bait coimmunoprecipitation, epithelial cell, embryonic kidney cell line, PMID 26186194